Organism: Homo sapiens
Source: Lambert2018, binding domain

Members (14):
1. ARID1A, ARID1B, ARID3A, ARID3B, ARID3C, ARID4A, ARID4B, ARID5A, ARID5B, JARID2, KDM5A, KDM5B, KDM5C, KDM5D

Category: ARID/BRIGHT